N(7)-methylguanine-tRNA biosynthesis in Thiobacillus denitrificans (strain ATCC 25259 / T1)

Class: tRNA modification

Member: tRNA (guanine-N(7)-)-methyltransferase, gene trmB (Tbd_2125), UniProt Q3SH11, EC 2.1.1.33
  guanosine(46) in tRNA + S-adenosyl-L-methionine = N(7)-methylguanosine(46) in tRNA + S-adenosyl-L-homocysteine [RHEA:42708]
  Function: Catalyzes the formation of N(7)-methylguanine at position 46 (m7G46) in tRNA.
  Evidence for the pathway: by sequence model
